# Phospholipase A2-alpha (PLA2-ALPHA, UniProt Q8S8N6)

Organism: Arabidopsis thaliana
Cofactors: Calcium
EC: 3.1.1.4

## Reactions catalysed
Phosphatidylcholine + Water => 1-Acyl-sn-glycero-3-phosphocholine + α-Linolenic acid

## Function
PA2 catalyzes the calcium-dependent hydrolysis of the 2-acyl groups in 3-sn-phosphoglycerides. Releases lysophospholipids (LPLs) and free fatty acids (FFAs) from membrane phospholipids in response to hormones and other external stimuli. Modulates the trafficking of PIN proteins to the plasma membrane (PubMed:16140037, PubMed:20525850). Negatively regulates MYB30 transcriptional activity and hypersensitive response control (PubMed:20696912).